ORC (Origion Recognition Complex)
Signalling relations curated in SPIKE. Organism: Homo sapiens.
The origin recognition complex (ORC) is a highly conserved six subunits protein complex essential for the initiation of the DNA replication in eukaryotic cells. Studies in yeast demonstrated that ORC binds specifically to origins of replication and serves as a platform for the assembly of additional initiation factors such as Cdc6 and Mcm proteins.

- Complex with members: ORC1, ORC2, ORC3, ORC4, ORC5, ORC6
- Member of: pre_RC (complex)